Tumor cells’ metabolism reprogramming
Metabolism and Epigenetic Interplay in Cancer: Regulation and Putative Therapeutic Targets. Vera Miranda-Gonçalves, et al. Front Genet. 2018;9:427. PMC6190739, F2

Tumor cells’ metabolism reprogramming. Metabolic reprogramming of tumor cells is characterized by highly glycolytic rates to increase tumor biomass by biosynthetic process. Glycolytic intermediates are used in pentose phosphate pathway (PPP) for anabolic process such as biosynthesis of nucleotides, amino acids and lipids. Glutamine is also an important source for tumor cells through glutaminolysis.
